# icotrokinra
Type: peptide, approved drug

Targets:
- Interleukin-23 receptor [IL12RB1|IL23R] (inhibitor, inhibition, selective; pKd 11.7; human)
- Interleukin-23 receptor [IL12RB1|IL23R] (inhibitor, inhibition, selective; pIC50 11.3; human)